C5x-C7x:C8y+*-*+O7x:C1x+O5x-C1x+O6a; C8y-C8y:C5x+*-*+O7x:C8x+C8y-C8x+C8y
KEGG reaction class RC00276 (atom-type changes at the reaction centre, the different atoms and the matched atoms)

[Substrate-product pairs]
* Indanone / Dihydrocoumarin

[Reactions]
* 2 Indanone + Oxygen + 2 NADH + 2 H+ <=> 2 Dihydrocoumarin + 2 NAD+ (R05430)
* 2 Indanone + Oxygen + 2 NADPH + 2 H+ <=> 2 Dihydrocoumarin + 2 NADP+ (R05432)

[Pathways]
* Polycyclic aromatic hydrocarbon degradation (rn00624)
* Microbial metabolism in diverse environments (rn01120)
